pyrazophos
Homo sapiens, Comparative Toxicogenomics Database, MeSH C012523

Pyrazophos metabolite results in decreased activity of protein:
- ACHE (PMID 33844597)

Pyrazophos results in decreased activity of protein:
- ACHE (PMID 33844597)

Pyrazophos metabolite affects the activity of protein:
- TP53 (PMID 35435491)
